Other reactions (pathway) (part 9 of 11)

ModelSEED model template for archaea, version 6. Each reaction is followed by the functional roles that bring it into a model.

H+ + 2-O-(3'-hydroxy)phytanyl-3-O-phytanyl-sn-glycero-l-phosphoserine => CO2 + 2-O-(3'-hydroxy)phytanyl-3-O-phytanyl-sn-glycero-l-phosphoethanolamine (rxn10553; gapfilling)
7 NADPH + 7 H+ + 2-O-(3'-hydroxy)geranyl-3-O-geranyl-sn-glycerol-1-phospho-3'-sn-glycerol <=> 7 NADP + 2-O-(3'-hydroxy)phytanyl-3-O-phytanyl-sn-glycerol-1-phospho-3'-sn-glycerol (rxn10554; gapfilling)
GTP + 2-phospho-L-lactate => PPi + lactyl-(2)-diphospho-(5')-guanosine (rxn10567; gapfilling)
CoM + monomethylamine <=> NH3 + Methyl CoM (rxn10572; gapfilling)
Methyl sulfide + CoM <=> MTTL + Methyl CoM (rxn10574; gapfilling)
H+ + formyltetrahydrosarcinapterin <=> H2O + methenyl-tetrahydrosarcinapterin (rxn10575; gapfilling)
H2O + dATP => Phosphate + H+ + dADP (rxn10583; gapfilling)
H2O + dCTP => Phosphate + H+ + dCDP (rxn10584; gapfilling)
ATP + CoA + Indoleacetate => PPi + AMP + S-2-(Indol-3-yl)acetyl-CoA (rxn10586; gapfilling)
H2O + PRPP => Phosphate + Ribose 1,5-bisphosphate (rxn10591; gapfilling)
Ribose 1,5-bisphosphate <=> 2 H+ + D-Ribulose 1,5-bisphosphate (rxn10594; gapfilling)
  requires: Ribose 1,5-bisphosphate isomerase (EC 5.3.1.29)
NADH + H+ + 2-(sulfomethyl)thiazolidine-4-carboxylic acid <=> NAD + sulfoethylcysteine (rxn10598; gapfilling)
S-homocitrate <=> H2O + cis-Homoaconitate (rxn10599; gapfilling)
NAD + L-sulfolactate <=> NADH + H+ + 3-Sulfopyruvate (rxn10601; gapfilling)
NADP + L-sulfolactate <=> NADPH + H+ + 3-Sulfopyruvate (rxn10602; gapfilling)
L-Cysteine + Sulfoacetaldehyde <=> H2O + 2-(sulfomethyl)thiazolidine-4-carboxylic acid (rxn10603; gapfilling)
H2O + trans-homoaconitate <=> S-homocitrate (rxn10608; gapfilling)
NAD + threo-isohomocitrate => NADH + CO2 + 2-oxohexanedioic acid (rxn10612; gapfilling)
H2S2O3 + H2 => H+ + Sulfite + H2S (rxn10615; gapfilling)
Fumarate + Menaquinol6 <=> Succinate + Menaquinone6 (rxn10619; gapfilling)
GTP + Toxopyrimidine => GDP + H+ + 4-Amino-5-phosphomethyl-2-methylpyrimidine (rxn10620; gapfilling)
UTP + Toxopyrimidine => UDP + H+ + 4-Amino-5-phosphomethyl-2-methylpyrimidine (rxn10622; gapfilling)
Fe+2 + sirohydrochlorin 2 <=> 2 H+ + Siroheme (rxn10623; gapfilling)
CTP + Toxopyrimidine => H+ + CDP + 4-Amino-5-phosphomethyl-2-methylpyrimidine (rxn10625; gapfilling)
4-Oxobutanoate + Isochorismate <=> Pyruvate + SHCHC (rxn10626; gapfilling)
S-Adenosyl-L-methionine + cyclopropanated methoxy-meroacid ACP (1 cyclopropane ring) <=> S-Adenosyl-homocysteine + H+ + cyclopropanated methoxy-meroacid ACP (2 cyclopropane rings) (rxn10629; gapfilling)
AMP + 2 H+ + cyclopropanated methyl hydroxy keto meroacid ACP (1 cyclopropane ring) => ACP + cyclopropanated methyl hydroxy keto meroacid AMP (1 cyclopropane ring) (rxn10634; gapfilling)
CoA + 2 H+ + hexacosanoate <=> H2O + Hexacosanoyl-CoA (rxn10638; gapfilling)
AMP + 2 H+ + cyclopropanated methyl hydroxy methoxy meroacid ACP (1 cyclopropane ring) => ACP + cyclopropanated methyl hydroxy methoxy meroacid AMP (1 cyclopropane ring) (rxn10644; gapfilling)
2 H+ + Glycerol-3-phosphate + 10methyl stearyoyl-ACP => ACP + 1-Acyl-sn-glycerol 3-phosphate (branched C19:0) (rxn10645; gapfilling)
AMP + 2 H+ + cyclopropanated keto-meroacid ACP (2 cyclopropane rings) => ACP + cyclopropanated keto-meroacid AMP (2 cyclopropane rings) (rxn10651; gapfilling)
ACP + phenol palmitic coenzyme A <=> CoA + 2 H+ + phenol palmitic acid ACP (rxn10653; gapfilling)
S-Adenosyl-L-methionine + methyl hydroxy methoxy meroacid ACP <=> S-Adenosyl-homocysteine + H+ + cyclopropanated methyl hydroxy methoxy meroacid ACP (1 cyclopropane ring) (rxn10655; gapfilling)
ATP + ACP + 10-methylstearic acid => PPi + AMP + 2 H+ + 10methyl stearyoyl-ACP (rxn10658; gapfilling)
AMP + 2 H+ + cyclopropanated methoxy-meroacid ACP (2 cyclopropane rings) => ACP + cyclopropanated methoxy-meroacid AMP (2 cyclopropane rings) (rxn10661; gapfilling)
7 H2O + ATP + 7 NAD + 8 CoA + 6 FAD + hexadecenoate <=> 7 NADH + PPi + AMP + 8 Acetyl-CoA + 2 H+ + 6 FADH2 (rxn10663; gapfilling)
D-Arabinose + 3 decaprenylphosphoryl-beta-D-arabinofuranose <=> 3 (E,E,E,E,E,E,E,Z,Z) decaprenyl phosphate + tetra-arabinofuranoside (rxn10664; gapfilling)
3 NADPH + O2 + 4 H+ + Malonyl-CoA + Myristic acid => 3 H2O + 3 NADP + CoA + CO2 + hexadecenoate (rxn10665; gapfilling)
D-Arabinose + 5 decaprenylphosphoryl-beta-D-arabinofuranose <=> 5 (E,E,E,E,E,E,E,Z,Z) decaprenyl phosphate + hexa arabinofuranoside (rxn10666; gapfilling)
3 NADPH + O2 + 4 H+ + Malonyl-CoA + Palmitate => 3 H2O + 3 NADP + CoA + CO2 + octadecenoate (rxn10667; gapfilling)
H+ + 1-hexadecanoyl-sn-glycerol 3-phosphate + 10methyl stearyoyl-ACP => ACP + 1,2-sn-glycerol 3-phosphate (rxn10670; gapfilling)
3-phosphoadenylylsulfate + TRHL <=> Adenosine 3-5-bisphosphate + H+ + trehalose 2 sulfate (rxn10671; gapfilling)
L-Inositol + cdp diacylglycerol (C16:0, C19:0) <=> CMP + H+ + phosphatidyl 1D myo inositol (C16:0, C19:0) (rxn10672; gapfilling)
4 H+ + Palmitate + TRHL + hepta-methyl triacontanoic acid (C30:0, plus 7 methyl branches) + 2 octa-methyl tetracontatricosanoic acid (C34:0, 8 methyl-branched carbons) <=> 4 H2O + tetra-acyl trehalose (rxn10674; gapfilling)
H2O + Phosphatidylglycerophosphate (hexadecanoyl, tuberculostearoyl, C16:0, C19:0) => Phosphate + H+ + Phosphatidylglycerol (hexadecanoyl, methylstearoyl) (rxn10676; gapfilling)
acyl phosphatidylinositol mannoside di-mannose (tuberculosis) + (E,E,E,E,E,E,E,Z,Z) decaprenyl mannose phosphate <=> acyl phosphatidylinositol mannoside tri-mannose (tuberculosis) + (E,E,E,E,E,E,E,Z,Z) decaprenyl phosphate (rxn10677; gapfilling)
2 Phosphatidylglycerol (hexadecanoyl, methylstearoyl) <=> Glycerol + cardiolipin (dihexadecanoyl, dimethylstearoyl) (rxn10678; gapfilling)
CTP + 1,2-sn-glycerol 3-phosphate => PPi + H+ + cdp diacylglycerol (C16:0, C19:0) (rxn10679; gapfilling)
H2O + decaprenylphosphoryl-beta-D-5-phosphoarabinofuranose => Phosphate + H+ + decaprenylphosphoryl-beta-D-arabinofuranose (rxn10681; gapfilling)
10 NADPH + 15 H+ + 4 Malonyl-CoA + D-methylmalonyl-CoA + octanoate => 5 H2O + 10 NADP + 5 CoA + 5 CO2 + 10-methylstearic acid (rxn10682; gapfilling)
2 NADPH + 3 H+ + Palmitate + D-methylmalonyl-CoA => H2O + 2 NADP + CoA + CO2 + methyl octadecanoate (rxn10683; gapfilling)
GDP-mannose + phosphatidylinositol mannoside tetra-mannose (tuberculosis) <=> GDP + phosphatidylinositol mannoside penta-mannose (tuberculosis) (rxn10684; gapfilling)
ATP + CoA + phthiocerol precursor => PPi + AMP + phthiocerol precursor bound coenzyme A (rxn10688; gapfilling)
decaprenylphosphoryl-beta-D-arabinofuranose + galactofuranosyl(30)-rhamanosyl-N-acetylglucosamyl-undecaprenyl diphosphate (M tb) <=> arabinofuranose-galactofuranosyl(30)-rhamanosyl-N-acetylglucosamyl-undecaprenyl diphosphate (M tb) + (E,E,E,E,E,E,E,Z,Z) decaprenyl phosphate (rxn10690; gapfilling)
NADPH + S-Adenosyl-L-methionine + phenolic phthiodiolone <=> NADP + S-Adenosyl-homocysteine + phenolphtiocerol (rxn10691; gapfilling)
H2O + phenolic phthiocerol precursor bound ACP => ACP + phenolic phthiocerol precursor (rxn10692; gapfilling)
Glycerol-3-phosphate + cdp diacylglycerol (C16:0, C19:0) <=> CMP + Phosphatidylglycerophosphate (hexadecanoyl, tuberculostearoyl, C16:0, C19:0) (rxn10694; gapfilling)
arabinofuranose-galactofuranosyl(30)-rhamanosyl-N-acetylglucosamyl-undecaprenyl diphosphate (M tb) + arabinan complex (Mtb) <=> H2O + arabinan-arabinofuranose-galactofuranosyl(30)-rhamanosyl-N-acetylglucosamyl-undecaprenyl diphosphate (M tb) (rxn10695; gapfilling)
acyl phosphatidylinositol mannoside tri-mannose (tuberculosis) + (E,E,E,E,E,E,E,Z,Z) decaprenyl mannose phosphate <=> acyl phosphatidylinositol mannoside tetra-mannose (tuberculosis) + (E,E,E,E,E,E,E,Z,Z) decaprenyl phosphate (rxn10696; gapfilling)
H2O + phthiocerol precursor bound ACP => ACP + phthiocerol precursor (rxn10699; gapfilling)
NADPH + S-Adenosyl-L-methionine + phthiodolone <=> NADP + S-Adenosyl-homocysteine + phthiocerol A (rxn10700; gapfilling)
GDP-mannose + phosphatidylinositol mannoside di-mannose (tuberculosis) <=> GDP + phosphatidylinositol mannoside tri-mannose (tuberculosis) (rxn10701; gapfilling)
2 NADPH + 3 H+ + D-methylmalonyl-CoA + penta-methyl hexacosanoate => H2O + 2 NADP + CoA + CO2 + hexa-methyl octacosanoate (rxn10702; gapfilling)
4 S-Adenosyl-L-methionine + fucose rhamnose rhamnose phenol phthiocerol dimycocerosate (Mtb) <=> 4 S-Adenosyl-homocysteine + 4 H+ + phenolic glycolipid (Mtb) (rxn10703; gapfilling)
Glycerol-3-phosphate + cdp diacylglycerol (C19:0, C19:0) <=> CMP + Phosphatidylglycerophosphate (dituberculostearoyl, C19:0) (rxn10704; gapfilling)
10 NADPH + 14 H+ + 2 Malonyl-CoA + 2 D-methylmalonyl-CoA + phenol palmitic acid ACP => 5 H2O + 10 NADP + 4 CoA + 2 CO2 + phenolic phthiocerol precursor bound ACP (rxn10708; gapfilling)
GDP-mannose + phosphatidylinositol mannoside penta-mannose (tuberculosis) <=> GDP + phosphatidylinositol mannoside hexa-mannose (tuberculosis) (rxn10711; gapfilling)
H2O + cdp diacylglycerol (C16:0, C19:0) <=> CMP + H+ + 1,2-sn-glycerol 3-phosphate (rxn10713; gapfilling)
H2O + Phosphatidylglycerophosphate (dituberculostearoyl, C19:0) => Phosphate + H+ + Phosphatidylglycerol (dimethylstearoyl, C19:0) (rxn10714; gapfilling)
2 NADPH + 3 H+ + D-methylmalonyl-CoA + dimethyl lignoceric acid => H2O + 2 NADP + CoA + CO2 + tri-methyl hexacosanoate (rxn10715; gapfilling)
2 H+ + phenolphtiocerol + 2 tetra-methyl octacosanoate <=> 2 H2O + phenol phthiocerol dimycocerosate (Mtb) (rxn10716; gapfilling)
2 NADPH + 3 H+ + D-methylmalonyl-CoA + tri-methyl lignoceric acid => H2O + 2 NADP + CoA + CO2 + penta-methyl hexacosanoate (rxn10717; gapfilling)
16 NADPH + 16 H+ + 8 Malonyl-acyl-carrierprotein- + 4-hydroxybenzoyl ACP => 8 H2O + 16 NADP + 8 CO2 + 8 ACP + phenol palmitic acid ACP (rxn10718; gapfilling)
12 D-Arabinose + 8 mannose capped hexa arabinofuranoside + 12 tetra-arabinofuranoside <=> 32 H2O + arabinan complex (Mtb) (rxn10719; gapfilling)
ACP + phthiocerol precursor bound coenzyme A <=> CoA + 2 H+ + phthiocerol precursor bound ACP (rxn10720; gapfilling)
dTDP-rhamnose + phenol phthiocerol dimycocerosate (Mtb) <=> dTDP + rhamnose phenol phthiocerol dimycocerosate (Mtb) (rxn10721; gapfilling)
2 NADPH + 3 H+ + D-methylmalonyl-CoA + methyl behenic acid => H2O + 2 NADP + CoA + CO2 + dimethyl lignoceric acid (rxn10725; gapfilling)
GDP-L-fucose + rhamnose rhamnose phenol phthiocerol dimycocerosate (Mtb) <=> GDP + fucose rhamnose rhamnose phenol phthiocerol dimycocerosate (Mtb) (rxn10727; gapfilling)
2 NADPH + 3 H+ + D-methylmalonyl-CoA + hepta-methyl triacontanoic acid (C30:0, plus 7 methyl branches) => H2O + 2 NADP + CoA + CO2 + octa-methyl dotriacontanoic acid (C32:0 with 7 methyl branches) (rxn10728; gapfilling)
ATP + 2 O2 + 2 L-Lysine + L-Serine + SALC + (R)-3-Hydroxybutanoate + Octadecenoyl-CoA => 5 H2O + ADP + Phosphate + CoA + CO2 + 2 H+ + mycobactin T (rxn10730; gapfilling)
2 NADPH + 3 H+ + D-methylmalonyl-CoA + hexa-methyl triacontanoic acid (C30:0, plus 6 methyl branches) => H2O + 2 NADP + CoA + CO2 + hepta-methyl dotriacontanoic acid (7 methyl branches) (rxn10731; gapfilling)
Palmitoyl-CoA + phosphatidylinositol mannoside di-mannose (tuberculosis) => CoA + acyl phosphatidylinositol mannoside di-mannose (tuberculosis) (rxn10732; gapfilling)
2 NADPH + 3 H+ + D-methylmalonyl-CoA + penta-methyl octacosanoate => H2O + 2 NADP + CoA + CO2 + hexa-methyl triacontanoic acid (C30:0, plus 6 methyl branches) (rxn10733; gapfilling)
GDP-mannose + phosphatidyl 1D myo inositol (C16:0, C19:0) <=> GDP + phosphatidylinositol mannoside (tuberculosis) (rxn10734; gapfilling)
2 NADPH + 3 H+ + D-methylmalonyl-CoA + methyl octadecanoate => H2O + 2 NADP + CoA + CO2 + di-methyl arachic acid (rxn10735; gapfilling)
2 NADPH + 3 H+ + D-methylmalonyl-CoA + tri-methyl hexacosanoate => H2O + 2 NADP + CoA + CO2 + tetra-methyl octacosanoate (rxn10738; gapfilling)
5-phosphoarabinose pyrophosphate + (E,E,E,E,E,E,E,Z,Z) decaprenyl phosphate => PPi + H+ + decaprenylphosphoryl-beta-D-5-phosphoarabinofuranose (rxn10740; gapfilling)
2 H+ + TRHL + methoxy mycolate (1 cyclopropanated ring) + mycolate (2 cyclopropanated rings) <=> 2 H2O + trehalose dimycolate (alpha mycolate+methoxymycolate) (rxn10741; gapfilling)
4 H+ + Palmitate + hepta-methyl triacontanoic acid (C30:0, plus 7 methyl branches) + 2 octa-methyl tetracontatricosanoic acid (C34:0, 8 methyl-branched carbons) + trehalose 2 sulfate <=> 4 H2O + sulfonated tetra-acyl trehalose (rxn10742; gapfilling)
GDP-mannose + phosphatidylinositol mannoside (tuberculosis) <=> GDP + phosphatidylinositol mannoside di-mannose (tuberculosis) (rxn10743; gapfilling)
H+ + phenolic phthiocerol precursor => CO2 + phenolic phthiodiolone (rxn10744; gapfilling)
GDP-mannose + phosphatidylinositol mannoside tri-mannose (tuberculosis) <=> GDP + phosphatidylinositol mannoside tetra-mannose (tuberculosis) (rxn10745; gapfilling)
2 NADPH + 3 H+ + D-methylmalonyl-CoA + hexa-methyl octacosanoate => H2O + 2 NADP + CoA + CO2 + hepta-methyl triacontanoic acid (C30:0, plus 7 methyl branches) (rxn10746; gapfilling)
NADPH + O2 + H+ + octa-methyl tetracontatricosanoic acid (C34:0, 8 methyl-branched carbons) => H2O + NADP + 10 hydroxy octa-methyl tetracontatricosanoic acid (C34:0, 8 methyl-branched carbons, 1 hydroxylated carbon) (rxn10747; gapfilling)
2 NADPH + 3 H+ + D-methylmalonyl-CoA + hepta-methyl dotriacontanoic acid (7 methyl branches) => H2O + 2 NADP + CoA + CO2 + octa-methyl tetracontatricosanoic acid (C34:0, 8 methyl-branched carbons) (rxn10750; gapfilling)
GDP-mannose + (E,E,E,E,E,E,E,Z,Z) decaprenyl phosphate <=> GDP + (E,E,E,E,E,E,E,Z,Z) decaprenyl mannose phosphate (rxn10751; gapfilling)
ATP + 4-Hydroxybenzoate + ACP => PPi + AMP + 2 H+ + 4-hydroxybenzoyl ACP (rxn10752; gapfilling)
5-L-Glutamyl-L-alanine <=> L-Alanine + 5-Oxoproline (rxn10753; gapfilling)
2 NADPH + 3 H+ + D-methylmalonyl-CoA + di-methyl arachic acid => H2O + 2 NADP + CoA + CO2 + tri-methyl behenic acid (rxn10754; gapfilling)
2 NADPH + 3 H+ + D-methylmalonyl-CoA + tetra-methyl hexacosanoate => H2O + 2 NADP + CoA + CO2 + penta-methyl octacosanoate (rxn10755; gapfilling)
2 H+ + phthiocerol A + 2 tetra-methyl octacosanoate <=> 2 H2O + phthiocerol dimycocerosate A (Mtb) (rxn10756; gapfilling)
GDP-mannose + acyl phosphatidylinositol mannoside (tuberculosis) <=> GDP + acyl phosphatidylinositol mannoside di-mannose (tuberculosis) (rxn10757; gapfilling)
dTDP-rhamnose + rhamnose phenol phthiocerol dimycocerosate (Mtb) <=> dTDP + rhamnose rhamnose phenol phthiocerol dimycocerosate (Mtb) (rxn10760; gapfilling)
H+ + phthiocerol precursor => CO2 + phthiodolone (rxn10762; gapfilling)
Palmitoyl-CoA + acyl phosphatidylinositol mannoside di-mannose (tuberculosis) => CoA + di-acyl phosphatidylinositol mannoside di-mannose (tuberculosis) (rxn10763; gapfilling)
Palmitoyl-CoA + phosphatidylinositol mannoside (tuberculosis) => CoA + acyl phosphatidylinositol mannoside (tuberculosis) (rxn10764; gapfilling)
2 NADPH + 3 H+ + D-methylmalonyl-CoA + tri-methyl behenic acid => H2O + 2 NADP + CoA + CO2 + tri-methyl lignoceric acid (rxn10766; gapfilling)
GTP + Adenosine => AMP + GDP + H+ (rxn10768; gapfilling)
Adenosine + dGTP <=> AMP + H+ + dGDP (rxn10769; gapfilling)
Dithiothreitol + Selenocysteine <=> L-Alanine + Oxidized dithiothreitol + Selenide (rxn10771; gapfilling)
ATP + meso-2,6-Diaminopimelate + UDP-N-glycolylmuramoyl-L-alanyl-D-glutamate => ADP + Phosphate + H+ + UDP-N-glycolylmuramoyl-L-alanyl-D-gamma-glutamyl-meso-2,6-diaminopimelate (rxn10774; gapfilling)
ATP + Ala-Ala + UDP-N-glycolylmuramoyl-L-alanyl-D-gamma-glutamyl-meso-2,6-diaminopimelate => ADP + Phosphate + H+ + UDP-N-glycolylmuramoyl-L-alanyl-D-glutamyl-meso-2,6-diaminopimeloyl-D-alanyl-D-alanine (rxn10775; gapfilling)
UDP-N-acetylglucosamine + Undecaprenyl-diphospho-N-glycolylmuramoyl-L-alanyl-D-glutamyl-meso-2,6-diaminopimeloyl-D-alanyl-D-alanine <=> UDP + Undecaprenyl-diphospho-N-glycolylmuramoyl-(N-acetylglucosamine)-L-ala-D-glu-meso-2,6-diaminopimeloyl-D-ala-D-ala (rxn10776; gapfilling)
Undecaprenylphosphate + UDP-N-glycolylmuramoyl-L-alanyl-D-glutamyl-meso-2,6-diaminopimeloyl-D-alanyl-D-alanine <=> UMP + Undecaprenyl-diphospho-N-glycolylmuramoyl-L-alanyl-D-glutamyl-meso-2,6-diaminopimeloyl-D-alanyl-D-alanine (rxn10778; gapfilling)
PRPP + (E,E,E,E,E,E,E,Z,Z) decaprenyl phosphate => PPi + decaprenylphosphoryl-beta-D-5-phosphoribose (rxn10784; gapfilling)
H2O + decaprenylphosphoryl-beta-D-5-phosphoribose => Phosphate + H+ + decaprenylphosphoryl-beta-D-5-ribose (rxn10786; gapfilling)
decaprenylphosphoryl-beta-D-5-ribose <=> decaprenylphosphoryl-beta-D-arabinofuranose (rxn10787; gapfilling)
2 H2O + GTP => 2 Phosphate + 3 H+ + GMP (rxn10791; gapfilling)
0.5 O2 + 2 H+ + 2 Cytochrome c2+ => H2O + 2 Cytochrome c3+ (rxn10792; gapfilling)
S-Dihydroorotate + Menaquinone6 <=> Orotate + Menaquinol6 (rxn10793; gapfilling)
NO + O2- <=> Nitrate (rxn10795; gapfilling)
Acetyl-CoA + cys-1D-myo-inositol 2-deoxy-D-glucopyranoside => CoA + H+ + mycothiol (reduced) (rxn10796; gapfilling)
NADPH + H+ + Q <=> NADP + QH2 (rxn10799; gapfilling)
N-Acetyl-D-glucosamine + Inositol 1-phosphate => Phosphate + 1D-myo-inositol 2-Acetamido-2-deoxy-D-glucopyranoside (rxn10801; gapfilling)
H2O + mycothiol conjugated aldehyde <=> Formate + H+ + mycothiol (reduced) (rxn10803; gapfilling)
H2O + 1D-myo-inositol 2-Acetamido-2-deoxy-D-glucopyranoside <=> Acetate + 1D-myo-inositol 2-deoxy-D-glucopyranoside (rxn10807; gapfilling)
ATP + L-Cysteine + 1D-myo-inositol 2-deoxy-D-glucopyranoside => PPi + AMP + 2 H+ + cys-1D-myo-inositol 2-deoxy-D-glucopyranoside (rxn10813; gapfilling)
H2O + maltooligosyltrehalose <=> TRHL + Maltopentaose (rxn10817; gapfilling)
NADPH + O2 + Menadione => H2O + NADP + phthiocol (oxidized) (rxn10849; gapfilling)
H2O + 1.5 O2 + Phosphate + Pyruvate + H+ => CO2 + 2 H2O2 + Acetylphosphate (rxn10878; gapfilling)
D-Lactate + Menaquinone6 <=> Pyruvate + Menaquinol6 (rxn10900; gapfilling)
NAD + D-glucose-6-phosphate <=> NADH + H+ + 6-phospho-D-glucono-1-5-lactone (rxn10902; gapfilling)
NADPH + Myristoyl-ACP + Malonyl-acyl-carrierprotein- => NADP + CO2 + R-3-hydroxypalmitoyl-acyl-carrierprotein- + ACP (rxn10937; gapfilling)
CoA + Pyruvate + FMN + 2 H+ <=> CO2 + Acetyl-CoA + FMNH2 (rxn10951; gapfilling)
16 NADPH + 15 H+ + Acetoacetyl-ACP + 7 Malonyl-acyl-carrierprotein- => 8 H2O + 16 NADP + 7 CO2 + 7 ACP + Octadecanoyl-ACP (rxn10954; gapfilling)
Nitrate + trdrd <=> H2O + Nitrite + trdox (rxn10966; gapfilling)
FADH2 + Menaquinone6 <=> FAD + H+ + Menaquinol6 (rxn10981; gapfilling)
L-Malate + Menaquinone6 <=> Oxaloacetate + Menaquinol6 (rxn10985; gapfilling)
NADPH + H+ + Malonyl-acyl-carrierprotein- + Palmitoyl-ACP => NADP + CO2 + ACP + R-3-Hydroxyoctadecanoyl-acyl-carrierprotein- (rxn10994; gapfilling)
NADPH + H+ + Menaquinone6 <=> NADP + Menaquinol6 (rxn10995; gapfilling)
H2O + FAD + 2-Oxoglutarate + H+ => CO2 + Succinate + FADH2 (rxn11004; gapfilling)
5-10-Methylenetetrahydrofolate + dUMP + FMNH2 <=> FMN + H+ + Tetrahydrofolate + dTMP (rxn11007; gapfilling)
NAD + L-Threonine <=> NADH + H+ + 2-Amino-acetoacetate (rxn11130; gapfilling)
Phosphate + Maltose <=> D-Glucose + Glucose-1-phosphate (rxn11139; gapfilling)
Pyruvate + L-Glutamate <=> 2-Oxoglutarate + D-Alanine (rxn11174; gapfilling)
L-Phenylalanine + 4-methylthio 2-oxobutyrate <=> L-Methionine + Phenylpyruvate (rxn11200; gapfilling)
L-Phenylalanine + p-hydroxyphenylpyruvate <=> L-Tyrosine + Phenylpyruvate (rxn11201; gapfilling)
L-Tryptophan + 4MOP <=> L-Leucine + Indolepyruvate (rxn11202; gapfilling)
L-Tryptophan + 3MOP <=> Indolepyruvate + L-Isoleucine (rxn11203; gapfilling)
L-Tryptophan + p-hydroxyphenylpyruvate <=> L-Tyrosine + Indolepyruvate (rxn11205; gapfilling)
L-Tyrosine + 4MOP <=> L-Leucine + p-hydroxyphenylpyruvate (rxn11206; gapfilling)
L-Tyrosine + 3MOP <=> L-Isoleucine + p-hydroxyphenylpyruvate (rxn11207; gapfilling)
L-Tyrosine + 4-methylthio 2-oxobutyrate <=> L-Methionine + p-hydroxyphenylpyruvate (rxn11208; gapfilling)
L-Phenylalanine + 4MOP <=> L-Leucine + Phenylpyruvate (rxn11209; gapfilling)
L-Phenylalanine + 3MOP <=> Phenylpyruvate + L-Isoleucine (rxn11210; gapfilling)
5-Dehydroquinate <=> H2O + 5-Dehydroshikimate (rxn11213; gapfilling)
NAD + 3-Isopropylmalate => NADH + CO2 + 4MOP (rxn11245; gapfilling)
L-Glutamine + Chorismate <=> Pyruvate + L-Glutamate + H+ + ABEE (rxn11258; gapfilling)
ribose-5-phosphate + dATP <=> H+ + PRPP + dAMP (rxn11267; gapfilling)
Xylose <=> beta-D-Xylose (rxn11288; gapfilling)
LACT <=> beta-Lactose (rxn11290; gapfilling)
L-Methionine + 4MOP <=> L-Leucine + 4-methylthio 2-oxobutyrate (rxn11346; gapfilling)
L-Methionine + 3MOP <=> L-Isoleucine + 4-methylthio 2-oxobutyrate (rxn11347; gapfilling)
L-Methionine + Indolepyruvate <=> L-Tryptophan + 4-methylthio 2-oxobutyrate (rxn11348; gapfilling)
0.5 O2 + p-hydroxyphenylpyruvate => CO2 + 4-Hydroxyphenylacetate (rxn11349; gapfilling)
ATP + D-Ribose + Nicotinamide => H2O + ADP + Nicotinamide ribonucleotide (rxn11355; gapfilling)
keto mycolate (1 cyclopropanated rings) + M_Polyprenyl_mannose <=> M_PPM_keto_mycolate__1_cyclopropanated_rings (rxn11362; gapfilling)
H+ + Trehalose 6-phosphate + M_PPM_mycolate___2_cyclopropanated_rings <=> M_Polyprenyl_mannose + M_trehalose_mycolate_phosphate_2_cyclopropanated_rings (rxn11364; gapfilling)
H+ + Trehalose 6-phosphate + M_PPM_methoxy_mycolate__2_cyclopropanated_rings <=> M_Polyprenyl_mannose + M_trehalose_methoxy_mycolate_phosphate_2_cyclopropanated_rings (rxn11365; gapfilling)
Acetyl-CoA + H+ + Butyrate <=> Acetate + M_Butyrate_Coa (rxn11378; gapfilling)
NAD + M_3_Hydroxybutyryl_CoA <=> NADH + 2 H+ + Acetoacetyl-CoA (rxn11381; gapfilling)
FAD + 2 H+ + 2-Methylbutyryl-CoA <=> FADH2 + M_2Methyl_but_2_enoyl_CoA (rxn11384; gapfilling)
H2O + M_2Methyl_but_2_enoyl_CoA <=> H+ + 2-methyl-3-hydroxy-butyryl-CoA (rxn11385; gapfilling)
2-Oxoglutarate + L-Valine <=> L-Glutamate + M_2_Keto_isovalerate (rxn11388; gapfilling)
NAD + CoA + H+ + M_2_Keto_isovalerate <=> NADH + CO2 + M_Isobutyryl_CoA (rxn11389; gapfilling)
FAD + H+ + M_Isobutyryl_CoA <=> FADH2 + M_Methylacrylyl_CoA (rxn11390; gapfilling)
H2O + M_Methylacrylyl_CoA <=> M_3_Hydroxy_isobutyryl_CoA (rxn11391; gapfilling)
H2O + M_3_Hydroxy_isobutyryl_CoA => CoA + 2 H+ + M_3_Hydroxy_isobutyrate (rxn11392; gapfilling)
NAD + M_3_Hydroxy_isobutyrate <=> NADH + H+ + M_R_Methylmalonate_semialdehyde (rxn11393; gapfilling)
NAD + CoA + M_R_Methylmalonate_semialdehyde <=> NADH + CO2 + Propionyl-CoA (rxn11394; gapfilling)
Acetyl-CoA + dTDP-4-amino-4,6-dideoxy-D-galactose => CoA + H+ + dTDP-4-acetamido-4,6-dideoxy-D-galactose (rxn11409; gapfilling)
  requires: dTDP-fucosamine acetyltransferase (EC 2.3.1.210)
ATP + fructoselysine => ADP + Fructoselysine 6-phosphate (rxn11510; conditional)
  requires: Fructoselysine 6-kinase AND Fructoselysine kinase (EC 2.7.1.-)
H2O + Fructoselysine 6-phosphate <=> L-Lysine + H+ + D-glucose-6-phosphate (rxn11511; conditional)
Pyruvate + H+ + Glycolate <=> H2O + 5-Hydroxy-2,4-dioxopentanoate (rxn11554; gapfilling)
NADPH + O2 + H+ + Cholesterol => H2O + NADP + Cholesterol-5alpha,6alpha-epoxide (rxn11556; conditional)
O2 + D-Arabinono-1,4-lactone => H2O2 + H+ + Dehydro-D-arabinono-1,4-lactone (rxn11561; conditional)
beta-Carotene <=> Lycopene (rxn11573; gapfilling)
UDP-L-rhamnose + Flavonol 3-O-D-glucoside <=> UDP + Flavonol 3-O-rutinoside (rxn11579; conditional)
dATP + Depurinated DNA <=> Deoxyribose triphosphate + DNA adenine (rxn11580; conditional)
L-Glutamine + D-Glutamyl-peptide <=> NH3 + 5-L-Glutamyl-D-glutamyl-peptide (rxn11585; conditional)
Acetyl-CoA + N-Hydroxyarylamine => CoA + N-(Acetyloxy)benzenamine (rxn11588; conditional)
NAD + 2-Dehydro-3-deoxy-D-xylonate <=> NADH + H+ + 5-Hydroxy-2,4-dioxopentanoate (rxn11600; gapfilling)
H+ + Methanol + 5-Hydroxybenzimidazolylcob(I)amide <=> H2O + Co-Methyl-Co-5-hydroxybenzimidazolylcobamide (rxn11601; conditional)
UDP-N-acetylglucosamine + beta-D-Galactosyl-1,3-(N-acetyl-beta-D-glucosaminyl-1,6)-N-acetyl-D- galactosaminyl-R <=> UDP + N-Acetyl-beta-D-glucosaminyl-1,3-beta-D-galactosyl-1,3-(N-acetyl- beta-D-glucosaminyl-1,6)-N-acetyl-D-galactosaminyl-R (rxn11613; conditional)
NADPH + O2 + H+ + 19-Hydroxyandrostenedione => 2 H2O + NADP + 19-Oxoandrostendione (rxn11616; gapfilling)
H2O + 5,6beta-Epoxy-5beta-cholestane <=> 5alpha-Cholestan-5alpha,6beta-diol (rxn11622; conditional)
H2O + 5,6alpha-Epoxy-5alpha-cholestane <=> 5alpha-Cholestan-5alpha,6beta-diol (rxn11623; conditional)
H2O + 2 O2 + Adenosine => 2 H2O2 + H+ + 9-Riburonosyladenine (rxn11659; conditional)
H2O + O2 + 5'-Dehydroadenosine => H2O2 + H+ + 9-Riburonosyladenine (rxn11660; conditional)
NADH + O2 + 3beta-Hydroxy-4beta-methyl-5alpha-cholest-7-ene-4alpha-carbaldehyde => H2O + NAD + 3beta-Hydroxy-4beta-methyl-5alpha-cholest-7-ene-4alpha-carboxylate (rxn11661; conditional)
O2 + 2 5'-Oxoinosine => 2 H+ + 2 9-Riburonosylhypoxanthine (rxn11662; conditional)
H2O + NH3 + Acetylphosphate + trdox => Phosphate + Glycine + H+ + trdrd (rxn11676; conditional)
  requires: Glycine reductase component B beta subunit (EC 1.21.4.2) AND Glycine reductase component B gamma subunit (EC 1.21.4.2) AND Glycine reductase component B alpha subunit (EC 1.21.4.2)
H2O + Methanamine + Acetylphosphate + trdox => Phosphate + H+ + Sarcosine + trdrd (rxn11677; conditional)
H2O + Acetylphosphate + (CH3)3N + trdox => Phosphate + H+ + BET + trdrd (rxn11678; conditional)
dGTP + Depurinated DNA <=> Deoxyribose triphosphate + DNA containing guanine (rxn11679; conditional)
D-Threonine <=> Glycine + Acetaldehyde (rxn11729; conditional)
ATP + 2-Oxoglutarate + H2CO3 => ADP + Phosphate + H+ + Oxalosuccinate (rxn11735; conditional)
NADPH + O2 + H+ + Androstenedione => H2O + NADP + Testololactone (rxn11739; conditional)
NADPH + O2 + 17alpha-Hydroxyprogesterone => H2O + NADP + Acetate + Androstenedione (rxn11740; conditional)
Squalene 2,3-oxide <=> Euphol (rxn11887; gapfilling)
0.000129 lipopolysaccharide (Ecoli) + 0.000505 Peptidoglycan polymer (n subunits) <=> 0.000505 Peptidoglycan polymer (n-1 subunits) + Gram negative cell wall (rxn11922; gapfilling)
1.25e-05 tcam + 0.000168 Peptidoglycan polymer (n subunits) + 1.99e-05 glycerol teichoic acid (n=45), linked, unsubstituted + 1.44e-05 glycerol teichoic acid (n=45), linked, D-ala substituted + 1.07e-05 glycerol teichoic acid (n=45), linked, glucose substituted + 0.167 Lipoteichoic acid content <=> 0.000213 Peptidoglycan polymer (n-1 subunits) + Gram positive cell wall (rxn11923; gapfilling)
H2O + Pyrroloquinoline-quinone + Betaine aldehyde <=> H+ + BET + PQQH2 (rxn11931; gapfilling)
FAD + H+ + Glycolate <=> Glyoxalate + FADH2 (rxn11933; gapfilling)
Pyrroloquinoline-quinone + Choline <=> Betaine aldehyde + PQQH2 (rxn11935; gapfilling)
2-Oxoglutarate + D-Lysine <=> L-Glutamate + 2-Oxo-6-aminocaproate (rxn11943; conditional)
O2 + 2 PQQH2 => 2 H2O + 2 Pyrroloquinoline-quinone (rxn11945; gapfilling)
UDP-glucose + H+ + Indoleacetate <=> UDP + Indole-3-acetyl-beta-1-D-glucoside (rxn11976; gapfilling)
Acetyl-CoA + Histone-L-lysine => CoA + Acetylhistone (rxn11984; conditional)
NADPH + O2 + H+ + p-Cresol => H2O + NADP + 4-Methylcatechol (rxn11985; conditional)
6-Hydroxyhexan-6-olide <=> H+ + 6-Oxohexanoate (rxn12004; gapfilling)
Acetyl-CoA + 2 H+ + Corrinoid <=> CoA + CO + Methylcorrinoid (rxn12080; conditional)
  requires: CO dehydrogenase/acetyl-CoA synthase, acetyl-CoA synthase subunit (EC 2.3.1.169)
NADPH + H+ + H2 + 2 Cinchoninone => NADP + Cinchonine + Cinchonidine (rxn12136; gapfilling)
NADPH + H+ + H2 + 2 Quinidinone => NADP + Quinine + Quinidine (rxn12137; gapfilling)
D-Glucose + H+ + Phosphoramidate <=> NH3 + Glucose-1-phosphate (rxn12157; conditional)
ADP + Glucose-1-phosphate => Phosphate + ADPglucose (rxn12158; conditional)
Acetyl-CoA + L-Menthol => CoA + Menthyl acetate (rxn12171; conditional)
Acetyl-CoA + (+)-Neomenthol => CoA + Neomenthyl acetate (rxn12172; conditional)
Acetyl-CoA + d-Borneol => CoA + Bornyl acetate (rxn12173; conditional)
H2O + D-fructose-1-phosphate => Phosphate + D-Fructose (rxn12188; conditional)
L-Malate + Q <=> Oxaloacetate + QH2 (rxn12196; gapfilling)
D-Glucose + Pyrroloquinoline-quinone <=> Gluconolactone + PQQH2 (rxn12200; gapfilling)
FADH2 + Q <=> FAD + H+ + QH2 (rxn12212; gapfilling)
NADH + L-Serine + H+ + Tetrahydropteroyltri-L-glutamate <=> H2O + NAD + Glycine + 5-Methyltetrahydropteroyltri-L-glutamate (rxn12215; gapfilling)
2 ATP + 2 L-Glutamate + Tetrahydrofolate => 2 ADP + 2 Phosphate + 2 H+ + Tetrahydropteroyltri-L-glutamate (rxn12216; gapfilling)
Formaldehyde + Tetrahydrofolate <=> H2O + 5-10-Methylenetetrahydrofolate (rxn12217; gapfilling)
FAD + 3,4-dihydroxyphenylpropionyl-coa <=> Caffeoyl-CoA + FADH2 (rxn12228; gapfilling)
H2O + propane amide <=> NH3 + Propionate (rxn12230; gapfilling)
O2 + 1-Octanal + FMNH2 => H2O + FMN + 2 H+ + octanoate (rxn12232; gapfilling)
H2O + NAD + 1-Octanal <=> NADH + 2 H+ + octanoate (rxn12234; gapfilling)
H2O + benzylacetate <=> Acetate + H+ + Phenylcarbinol (rxn12237; gapfilling)
NAD + 4-Hydroxy-benzylalcohol <=> NADH + H+ + p-Hydroxybenzaldehyde (rxn12239; gapfilling)
H2O + H+ + Caffeoyl-CoA <=> 3,4-dihydroxyphenyl-beta-hydroxypropionyl-coa (rxn12241; gapfilling)
4-hydroxyphenyl-beta-hydroxypropionyl-coa <=> Acetyl-CoA + H+ + p-Hydroxybenzaldehyde (rxn12248; gapfilling)
FAD + 2 H+ + Pimeloyl-CoA <=> FADH2 + 6-Carboxyhex-2-enoyl-CoA (rxn12249; gapfilling)
FAD + H+ + Glutaryl-CoA <=> FADH2 + Glutaconyl-1-CoA (rxn12264; gapfilling)
ATP + CoA + Valerate => PPi + AMP + Pentanoyl-CoA (rxn12287; gapfilling)
ATP + CoA + Hexanoate => PPi + AMP + H+ + Hexanoyl-CoA (rxn12288; gapfilling)
FAD + H+ + D-Lactate <=> Pyruvate + FADH2 (rxn12293; gapfilling)
L-Lactate + Q <=> Pyruvate + QH2 (rxn12294; gapfilling)
Q + tricarballylate <=> cis-Aconitate + QH2 (rxn12302; gapfilling)
UDP-glucose + beta-D-Glucose 6-phosphate <=> UDP + Trehalose 6-phosphate (rxn12303; gapfilling)
NADPH + H+ + Palmitoyl-CoA => NADP + CoA + Hexadecanal (rxn12352; gapfilling)
Nitrate + Ubiquinol-8 <=> H2O + Nitrite + Ubiquinone-8 (rxn12498; gapfilling)
S-Adenosyl-L-methionine + L-Glutamine <=> S-Adenosyl-homocysteine + H+ + N5-Methyl-L-glutamine (rxn12661; gapfilling)
Pyruvate + L-Arginine <=> L-Alanine + 2-Oxoarginine (rxn12670; gapfilling)
H2O + Caffeoyl-CoA <=> Acetyl-CoA + H+ + Protocatechualdehyde (rxn12674; gapfilling)
H2O + Feruloyl-CoA <=> Acetyl-CoA + Vanillin (rxn12677; gapfilling)
mucolactone <=> 3-oxoadipate-enol-lactone (rxn12679; gapfilling)
H2O + NAD + Protocatechualdehyde <=> NADH + H+ + Protocatechuate (rxn12681; gapfilling)
O2 + Gallate => 2 H+ + 4-oxalomesaconate (keto form) (rxn12706; gapfilling)
4-oxalcitromalate <=> Pyruvate + Oxaloacetate (rxn12707; gapfilling)
H2O + 4-Carboxy-2-hydroxyhexa-2,4-dienedioate <=> 4-oxalcitromalate (rxn12708; gapfilling)
4-oxalomesaconate (keto form) <=> 4-Carboxy-2-hydroxyhexa-2,4-dienedioate (rxn12709; gapfilling)
H2O + FAD + H+ + Dimethylglycine <=> Formaldehyde + Sarcosine + FADH2 (rxn12739; gapfilling)